SLC22A8 (Homo sapiens): relations recorded in Comparative Toxicogenomics Database
This database curates links between chemicals and genes. Its gene-to-gene pairs are inferred by rule, often only because both genes are linked to the same chemical, so the cited papers may not show a direct effect.

SLC22A8 catalyses a step that precedes the step catalysed by AOX1 [PMID 16098483, 20444863, 27377006, 28890383, 35019195]; CYP3A4 [PMID 2271712, 16098483, 17255469, 33236189]; CYP3A5 [PMID 33236189]; CYP3A7 [PMID 15985487, 16098483, 17255469, 33821626]; FMO3 [PMID 15286053, 15319347, 16006492, 16291876]; FPGS [PMID 16098483, 20072153, 25013492, 27377006, 28890383, 35019195]; MTHFR [PMID 15753437, 16098483, 19391036, 27377006, 28890383, 35019195]; MTR [PMID 15753437, 16098483, 27377006, 28890383, 35019195]; STS [PMID 16054388, 16098483, 17255469]; TCN2 [PMID 15753437, 16098483, 27377006, 28890383, 35019195]; UGT1A1 [PMID 14557274, 21244849]; UGT1A10 [PMID 14557274, 21244849]; UGT1A7 [PMID 14557274, 21244849]; UGT1A8 [PMID 14557274, 21244849]; UGT1A9 [PMID 14557274, 21244849].
SLC22A8 changes the state of ACHE [PMID 15319347, 15669026, 16006492, 16291876]; ADRB2 [PMID 21244849, 24929186]; AHR [PMID 20000589, 20436506, 21244849]; ALB [PMID 1864287, 3158274, 7586947, 8383921, 11912245, 16098483 and 19 more]; APP [PMID 12182891, 21244849, 23097297, 25673500, 32946573]; AR [PMID 16098483, 25752796, 27377006, 28890383, 35019195]; AVP [PMID 3176582, 16098483, 27377006, 28890383, 35019195]; BCHE [PMID 15319347, 15669026, 16006492, 16291876]; BID [PMID 10224140, 15251863, 15319347, 16006492, 16098483, 16291876 and 2 more]; CA12 [PMID 15319347, 15496291, 16006492, 16291876, 30344913]; CA2 [PMID 15319347, 15496291, 16006492, 16291876, 30344913]; CA6 [PMID 15319347, 15496291, 16006492, 16291876, 30344913]; CA7 [PMID 15319347, 15496291, 16006492, 16291876, 30344913]; CASP3 [PMID 10224140, 15251863, 15319347, 16006492, 16098483, 16291876 and 10 more]; CASP7 [PMID 16098483, 18483502, 24967384, 27377006, 28890383, 35019195]; CASP9 [PMID 15319347, 16006492, 16291876, 19723537, 29115570, 32946573]; CCL2 [PMID 16098483, 27377006, 27605418, 28890383, 35019195]; CDK2 [PMID 11322924, 21244849]; CDKN1A [PMID 11322924, 21244849]; CHEK1 [PMID 16098483, 22484375, 27377006, 28890383, 35019195]; CREB1 [PMID 16098483, 25575725, 27377006, 28890383, 35019195]; CXCL8 [PMID 10224140, 12065299, 15251863, 15319347, 16006492, 16098483 and 9 more]; CYP1A1; DHFR [PMID 16098483, 27377006, 28890383, 34953855, 35019195]; E2F1 [PMID 16098483, 22484375, 27377006, 28890383, 35019195].
SLC22A8 changes the state of EDN1 [PMID 19079593, 23640862, 29738843, 33007874]; EPOR [PMID 19643159, 26136230]; ESR1 [PMID 9751507, 12598185, 14579009, 15084758, 15876408, 16076101 and 8 more]; ESR2 [PMID 9751507, 12224631, 15084758, 15993745, 16076101, 16506809 and 5 more]; ESRRA [PMID 14638870, 16515477, 21244849]; ESRRB [PMID 14638870, 21244849]; ESRRG [PMID 14638870, 21244849]; FAS [PMID 16039944, 32946573]; HAVCR1 [PMID 29738843]; HMOX1 [PMID 17244614, 32946573]; HRH2 [PMID 32359, 81467, 434259, 1527233, 1886288, 1912125 and 56 more]; HSF1 [PMID 17244614, 32946573]; HSPA1A [PMID 17244614, 32946573]; IFNG [PMID 16098483, 16321374, 27377006, 28890383, 35019195]; IL12A [PMID 11752121, 12364868, 15319347, 15496291, 16006492, 16291876]; IL12B [PMID 11752121, 12364868, 15319347, 15496291, 16006492, 16291876]; IL13 [PMID 16098483, 27377006, 27605418, 28890383, 35019195]; IL1B [PMID 16098483, 20600710, 24444433, 27377006, 27605418, 28890383 and 2 more]; IL2 [PMID 16098483, 16321374, 27377006, 28890383, 35019195]; IL6 [PMID 16098483, 16321374, 17266178, 19727391, 21244849, 23504962 and 6 more]; INS [PMID 16452552, 33007874]; KAT2B [PMID 16098483, 22484375, 27377006, 28890383, 35019195]; MME [PMID 25673500, 32946573]; MMP1 [PMID 15319347, 15496291, 16006492, 16291876, 17656145]; MMP2 [PMID 11855680, 17267227].
SLC22A8 changes the state of MMP9 [PMID 20188714, 21244849]; NAT1 [PMID 20591428, 32946573]; NCOA1 [PMID 21244849, 29688519]; NCOA2 [PMID 15084758, 21244849]; NFKB1 [PMID 10224140, 12065299, 15251863, 15319347, 16006492, 16098483 and 1 more]; NR1I2 [PMID 16054614, 21244849, 33049310]; PARK7 [PMID 23792957, 32946573]; PARP1 [PMID 12791511, 15319347, 16006492, 16098483, 16291876, 17286800 and 9 more]; PGR [PMID 16098483, 25752796, 27377006, 28890383, 35019195]; PNRC1 [PMID 14638870, 21244849]; PRL [PMID 7878608, 15319347, 16006492, 16291876]; PRNP [PMID 10903871, 11855680]; PTK2 [PMID 10224140, 11403899, 12791511, 12934351, 15251863, 15319347 and 18 more]; RB1 [PMID 16098483, 22484375, 27377006, 28890383, 35019195]; RELA [PMID 10224140, 12065299, 15251863, 15319347, 16006492, 16098483 and 1 more]; S100B [PMID 30076900, 32946573]; SELENOP [PMID 16451871, 32946573]; SLC22A4 [PMID 25490951, 32946573]; SOD2 [PMID 16098483, 25575725, 27377006, 28890383, 35019195]; SP1 [PMID 17088408, 21244849]; TF [PMID 10798623, 32946573]; TGFB1 [PMID 19643159, 20696222]; THRA [PMID 21244849, 29688519]; THRB [PMID 21244849, 29688519]; TNF [PMID 16098483, 16321374, 19727391, 20600710, 21244849, 23504962 and 4 more].
SLC22A8 changes the state of TNFRSF11B [PMID 15593184, 16098483, 27377006, 28890383, 35019195]; TXN [PMID 18321861, 32946573]; VDR [PMID 17088408, 21244849].
SLC22A8 controls production of Mercury [PMID 32946573].
SLC22A8 is affected by 2-Amino-9H-pyrido[2,3-b]indole [PMID 28629854]; 3,3',5,5'-tetrabromobisphenol A [PMID 27989701]; 4,4'-sulfonyldiphenol [PMID 27989701]; Aflatoxin B2 alpha [PMID 30157460]; CGP 52608 [PMID 28238834]; MK 571 [PMID 33007874]; Obtusifolin [PMID 29045746]; Omeprazole; PhIP [PMID 28629854]; Resveratrol [PMID 27377006]; Rhein [PMID 28890383]; acetamiprid [PMID 31364238]; acetylsalicylic acid [PMID 11906190]; aflatoxin B1 [PMID 30157460]; anti-inflammatory agent; aristolochic acid A [PMID 19643159]; atrazine [PMID 22378314]; aurantio-obtusin [PMID 29045746]; benzo[a]pyrene [PMID 27901495, 31830554]; bisphenol A [PMID 27989701]; bisphenol F [PMID 27989701]; bumetanide [PMID 11306713]; cadmium dichloride [PMID 28629854]; cefaclor [PMID 16098483]; cefaloridine [PMID 16098483].
SLC22A8 is affected by cefdinir [PMID 16098483]; cefoselis sulfate [PMID 16098483]; cefotiam [PMID 16098483]; ceftibuten [PMID 16098483]; ceftizoxime [PMID 16098483]; chrysophanol [PMID 29045746]; cimetidine [PMID 15496291]; clothianidin [PMID 31364238]; cyazofamid [PMID 32003934]; dehydroepiandrosterone [PMID 11306713]; diazinon [PMID 22964155]; diclofenac [PMID 11306713]; emodin [PMID 29045746]; estrone 3-sulfate [PMID 15496291, 19643159]; famotidine [PMID 15496291]; folic acid [PMID 19552531, 21867686]; furosemide [PMID 11306713]; glutaric acid [PMID 28629854]; ibuprofen [PMID 11306713]; imidacloprid [PMID 31364238]; indometacin [PMID 11306713]; lansoprazole; lead(II) chloride [PMID 28629854]; linoleic acid [PMID 29045746]; linolenic acid [PMID 29045746].
SLC22A8 is affected by luteolin [PMID 32159797]; miquelianin [PMID 21244849]; pantoprazole; penconazole [PMID 36669674]; probenecid [PMID 10224140, 11306713, 16006492, 23129053, 26788513, 27989701 and 8 more]; quercetin [PMID 19605544, 32159797]; sodium arsenate [PMID 28629854]; succinic acid [PMID 36958672]; tebuconazole [PMID 36669674]; testosterone [PMID 33359661]; thiacloprid [PMID 31364238]; toluene [PMID 22967744, 26717081]; uniconazole [PMID 36669674]; valproic acid [PMID 29154799]; valsartan [PMID 36464070]; wedelolactone [PMID 32159797]; wogonin [PMID 32159797].
SLC22A8 is in a complex with RORA.